Candidate Homo sapiens genes, from OCR of the figure and alias matching: PIK3CA, TERT, PTEN, TP53, ATRX

Caption: Genetic alterations of key components of the growth factor receptor-PI3K-Akt signaling pathway are frequently observed in primary (IDH wild-type) GBM, which eventually activate mTOR signaling. c-Myc, a master regulator of cancer metabolism is transcriptionally and functionally regulated by two distinct mTOR complexes, mTORC1 and mTORC2. This circuit of metabolic shifting causes GBM cell resistance to molecularly targeted therapies by maintaining elevated levels of c-Myc. Interestingly, RTK- and Myc-dependent metabolic reprogramming might be also involved in malignant progression of IDH-mutant gliomas.del, deletion; EGFRvIII, epidermal growth factor receptor variant III; mut, mutation; PI3K, phosphoinositide 3-kinase; PIK3CA, phosphatidylinositol (4,5)-bisphosphate 3-kinase catalytic subunit alpha; PIP2, phosphatidylinositol (4,5)-bisphosphate; PIP3, phosphatidylinositol (3,4,5)-trisphosphate; PTEN, phosphatase and tensin homolog deleted on chromosome 10.
Paper: Cancer metabolism as a central driving force of glioma pathogenesis. Kenta Masui, et al. Brain Tumor Pathol. ;33(3):161-168. PMC5488809, Figure 2
Pathway figure: Cancer metabolism as a central driving force of glioma pathogenesis
